A compound

Properties
- Formula: C15H24
- Exact mass: 204.1878
- Mol weight: 204.35

Classification
- Phytochemical compounds > Terpenoids > Sesquiterpenoids (C15) > Others

The compound described above: alpha-Chamigrene
KEGG compound C09635

Cross-references
- CAS: 19912-83-5
- PubChem: 11825
- KNApSAcK: C00003115
- NIKKAJI: J16.610C
